Complex: AML1-HIPK2-p300 complex
Species: Homo sapiens
Database: CORUM
Synonyms: AML1-p300-HIPK2 complex
Functions: regulation of DNA-templated transcription
Cell line: 293T cells
Purification: pull down
Reference: PMID 16917507

Subunits (3):
- EP300 (EP300 lysine acetyltransferase): Histone acetyltransferase p300
- HIPK2 (homeodomain interacting protein kinase 2): Homeodomain-interacting protein kinase 2
- RUNX1 (RUNX family transcription factor 1): Runt-related transcription factor 1
